Organism: Haemophilus influenzae (strain ATCC 51907 / DSM 11121 / KW20 / Rd)

Member: Glycogen synthase, gene glgA (HI_1360), UniProt P45179, EC 2.4.1.21
  [(1->4)-alpha-D-glucosyl](n) + ADP-alpha-D-glucose = [(1->4)-alpha-D-glucosyl](n+1) + ADP + H(+) [RHEA:18189]
  Function: Synthesizes alpha-1,4-glucan chains using ADP-glucose.
Member: 1,4-alpha-glucan branching enzyme GlgB, gene glgB (HI_1357), UniProt P45177, EC 2.4.1.18
  Transfers a segment of a (1->4)-alpha-D-glucan chain to a primary hydroxy group in a similar glucan chain.
  Function: Catalyzes the formation of the alpha-1,6-glucosidic linkages in glycogen by scission of a 1,4-alpha-linked oligosaccharide from growing alpha-1,4-glucan chains and the subsequent attachment of the oligosaccharide to the alpha-1,6 position.
Member: Glucose-1-phosphate adenylyltransferase, gene glgC (HI_1359), UniProt P43796, EC 2.7.7.27
  alpha-D-glucose 1-phosphate + ATP + H(+) = ADP-alpha-D-glucose + diphosphate [RHEA:12120]
  Evidence for the pathway: by sequence model

Pathway: glycogen biosynthesis (glycan biosynthesis) in Haemophilus influenzae (strain ATCC 51907 / DSM 11121 / KW20 / Rd).
